Proposed schematic model summarizing the role of GNL1 as an antiapoptotic protein
Guanine nucleotide binding protein like-1 (GNL1) promotes cancer cell proliferation and survival through AKT/p21 CIP1 signaling cascade. Rehna Krishnan, et al. Mol Biol Cell. 2020 Dec 15;31(26):2904-2919. PMC7927199, F9

Proposed schematic model summarizing the role of GNL1 as an antiapoptotic protein. Results from the present investigation clearly illustrate that: 1) GNL1 alters the expression of pro- and antiapoptotic BCL2 family proteins; 2) suppression of ERp29 is required for the activation of AKT signaling pathway; 3) GNL1 promotes cytoplasmic localization and stabilization of p21 in AKT-mediated phosphorylation-dependent manner; and 4) cyto­plasmic p21 inhibits caspase 8 cleavage, which is essential for the antiapoptotic function of GNL1.

Candidate Homo sapiens genes, from OCR of the figure and alias matching: BAX, BID, GNL1, BCL2, ERP29
